MNXR158743: Acyl Coenzyme A:Cholesterol O-Acyltransferase

Reaction: (13Z)-docosenoyl-CoA (MNXM1103851) + cholesterol (MNXM726122) = cholest-5-en-3b-yl (13Z-docosenoate) (MNXM35570) + CoA (MNXM727276)
Mass and charge balanced.
Compounds:
- (13Z)-docosenoyl-CoA (MNXM1103851; chebi:74068), C43H72N7O17P3S, charge -4, SMILES CCCCCCCC/C=C\CCCCCCCCCCCC(=O)SCCNC(=O)CCNC(=O)[C@H](O)C(C)(C)COP(=O)([O-])OP(=O)([O-])OC[C@H]1O[C@@H](N2C=NC3=C2N=CN=C3N)[C@H](O)[C@@H]1OP(=O)([O-])[O-]
- cholesterol (MNXM726122; chebi:16113), C27H46O, charge 0, SMILES CC(C)CCC[C@@H](C)[C@H]1CC[C@H]2[C@@H]3CC=C4C[C@@H](O)CC[C@]4(C)[C@H]3CC[C@]12C
- cholest-5-en-3b-yl (13Z-docosenoate) (MNXM35570; chebi:169898), C49H86O2, charge 0, SMILES CCCCCCCC/C=C\CCCCCCCCCCCC(=O)O[C@H]1CC[C@@]2(C)C(=CC[C@H]3[C@@H]4CC[C@H]([C@H](C)CCCC(C)C)[C@@]4(C)CC[C@@H]32)C1
- CoA (MNXM727276; chebi:57287), C21H32N7O16P3S, charge -4, SMILES CC(C)(COP(=O)([O-])OP(=O)([O-])OC[C@H]1O[C@@H](N2C=NC3=C2N=CN=C3N)[C@H](O)[C@@H]1OP(=O)([O-])[O-])[C@@H](O)C(=O)NCCC(=O)NCCS
EC numbers: 2.3.1.26 (sterol O-acyltransferase)

The same reaction in each source database:
- BiGG HMR_3654 (Acyl Coenzyme A:Cholesterol O-Acyltransferase): Coenzyme A + Cholest-5-En-3B-Yl (13Z-Docosenoate) = Chsterol c + Cis-13-docosenoyl-CoA
- MetaCyc RXN-20225: (13Z)-docosenoyl-CoA + cholesterol => cholesteryl erucate + coenzyme A
